N-Methylserotonin
KEGG compound C06212

## Properties
Formula: C11H14N2O
Exact mass: 190.1106
Mol weight: 190.24

## Reactions
S-Adenosyl-L-methionine + Serotonin <=> S-Adenosyl-L-homocysteine + N-Methylserotonin (R02910, EC 2.1.1.49)
S-Adenosyl-L-methionine + N-Methylserotonin <=> S-Adenosyl-L-homocysteine + Bufotenine (R08537, EC 2.1.1.49)

## Pathways
Tryptophan metabolism (map00380)

## Cross-references
CAS: 1134-01-6
PubChem: 8459
NIKKAJI: J357.102E
